Organism: Homo sapiens

Regulation collected from pathway and interaction resources:
Signalling regulators without a cited paper, each inhibits [this gene product]: MAPT, PDCD1, PINK1, PRKACA, SNCA, SPATA2, TARDBP [KEGG]

Intercellular roles and location: intracellular, transmembrane

Target: NDUFC2-KCTD14
Identifier: E9PQ53
Protein name: NADH dehydrogenase [ubiquinone] 1 subunit C2, isoform 2